Inhibition, 5-hydroxytryptamine transporter (5-HTT; SERT) leads to Increased, extracellular serotonin
Key event relationship 3474, AOP-Wiki
Upstream event: Inhibition, 5-hydroxytryptamine transporter (5-HTT; SERT)
Downstream event: Increased, extracellular serotonin

Taxa (evidence): fish (high)
Life stages: All life stages (moderate)
Sex: Unspecific (high)

Part of:
- Inhibition, 5-hydroxytryptamine transporter (5-HTT; SERT) leads to Inhibition, Feeding (AOP 568)

Description:
5-hydroxytryptamine transporter (5-HTT; SERT) is responsible for transporting serotonin through presynaptic receptors into nerve cells (Correia et al. 2023). When 5-hydroxytryptamine transporter activity is inhibited, serotonin reuptake is diminished, resulting in increased extracellular serotonin levels.

Evidence collection:
This Key Event Relationship was developed as part of an Environmental Protection Agency effort to represent putative AOPs from peer-reviewed literature which were heretofore unrepresented in the AOP-Wiki. McDonald (2017) focused on using an Adverse Outcome Pathway framework to examine inhibition of 5-hydroxytryptamine transporters in fish by selective serotonin reuptake inhibitor (SSRI) toxicants, to review known roles of serotonin receptors to explore mechanisms of action, and to determine toxicity endpoints. McDonald (2017) used the Read-Across Hypothesis, which postulates that pharmaceuticals will cause comparable effects in different taxa if the pathways and targets are evolutionarily and functionally conserved (Rand-Weaver et al. 2013), to link effects of serotonin pathways in fish and mammals.
Cited empirical studies are focused on inhibition of 5-hydroxytryptamine transporter and resulting increased extracellular serotonin levels in fish, in support of development of AOP 568 for McDonald (2017) content.
Authors of KER 3474 did a further evaluation of published peer-reviewed literature to provide additional evidence in support of the key event relationship.

Biological plausibility:
Inhibition of 5-hydroxytryptamine transporter and resulting increased extracellular levels of serotonin has been studied in a limited number of fish systems, primarily in the laboratory of McDonald. It can be difficult and expensive to measure small extracellular concentrations of serotonin, and measurements of serotonin and the metabolite 5-hydroxyindoleactetic acid in tissue allows for the introduction of metabolism as possible influence on serotonin concentrations in addition to inhibition of transport by 5-hydroxytryptamine transporter (McDonald 2017). There has been more extensive study in laboratory mammals (see Ramsteijn et al. 2020 for review). In fish, SSRI injection studies have shown a consistent response in inhibition of 5-hydroxytryptamine transporter leading to increased extracellular levels of serotonin. Empirical mammal studies show additional support for the mechanism of inhibition of 5-hydroxytryptamine transporter leading to increased extracellular levels of serotonin because of the evolutionarily and functionally conserved pathways modulated by the neurotransmitter serotonin.

Empirical evidence:
Species | Duration | Dose | Decreased 5-HTT; SERT activity? | Increased extracellular serotonin? | Summary | Citation
Gulf toadfish (Opsanus beta) | 1 day | 25 and 50 ug/g fluoxetine by intraperitoneal injection. | yes | yes | Fish injected with known SSRI inhibitor fluoxetine had statistically significant increased plasma serotonin concentrations at both 25 and 50 ug/g doses tested. | Morando et al. (2009)
Gulf toadfish (Opsanus beta) | 1 day | 10 and 25 ug/g fluoxetine by intraperitoneal injection. | yes | yes | Fish injected with known SSRI inhibitor fluoxetine had statistically significant increased plasma serotonin concentrations at both 10 and 25 ug/g doses tested. | McDonald et al. (2011)
Gulf toadfish (Opsanus beta) | 1 day | 1, 10 and 50 ug/g fluoxetine by intraperitoneal injection. | yes | yes | Fish injected with known SSRI inhibitor fluoxetine had statistically significant increased plasma serotonin concentrations at 10 and 50 ug/g between 15-120 minutes. | Amador and McDonald (2018)

Taxonomic applicability:
Life Stage: Applies to all life stages with developed brain and central nervous systems.
Sex: Applies to both males and females.
Taxonomic: Studied in fish, with similarities expected in laboratory mammals and humans due to evolutionary and functional conservation of serotonin-induced pathways.

References:
Amador, M.H.B. and McDonald, M.D. 2018. Molecular and functional characterization of the Gulf toadfish serotonin transporter SLC6A4. Journal of Experimental Biology 221: jeb170928.
Correia, D., Domingues, I., Faria, M., and Oliveira, M. 2023. Effects of fluoxetine on fish: What do we know and where should we focus our efforts in the future? Science of the Total Environment 857: 159486.
McDonald, M.D. 2017. An AOP analysis of selective serotonin reuptake inhibitors (SSRIs) for fish. Comparative Biochemistry and Physiology, Part C-Toxicology and Pharmacology 197: 19–31.
McDonald,M.D., Gonzalez, A., and Sloman, K.A. 2011. Higher levels of aggression are observed in socially dominant toadfish treated with the selective serotonin reuptake inhibitor, fluoxetine. Comparative Biochemistry and Physiology, Part C-Toxicology and Pharmacology 153: 107–112.
Morando, M.B., Medeiros, L.R., and McDonald, M.D. 2009. Fluoxetine treatment affects nitrogen waste excretion and osmoregulation in a marine teleost fish. Aquatic Toxicology 95: 164–171.
Ramsteijn A.S., Van de Wijer, L., Rando, J., van Luijk, J., Homberg, J.R., and Olivier, J.D.A. 2020. Perinatal selective serotonin reuptake inhibitor exposure and behavioral outcomes: A systematic review and meta-analyses of animal studies. Neuroscience and Biobehavior Reviews 114: 53–69.
Rand-Weaver, M., Margiotta-Casaluci, L., Patel, A., Panter, G.H., Owen, S.F., and Sumpter, J.P. 2013. The read-across hypothesis and environmental risk assessment of pharmaceuticals. Environmental Science Technology 47: 11384–11395.
NOTE: Italics indicate edits from John Frisch January 2025.